LYS5 (SGD:S000003122)
GO-CAM causal activity model. Organism: Saccharomyces cerevisiae S288C.

Annotated activities:
- LYS5 has holo-[acyl-carrier-protein] synthase activity; input LYS2 [direct assay: PMID 10320345]
- LYS5 acts in L-lysine biosynthetic process [mutant phenotype: PMID 3921525]
Other statements:
- LYS5 (located in cytoplasm) [author statement supported by traceable reference: PMID 3928261]